Menaquinone biosynthesis in Staphylococcus aureus (strain bovine RF122 / ET3-1)

Class: Quinol/quinone metabolism

Member: 2-succinyl-5-enolpyruvyl-6-hydroxy-3-cyclohexene-1-carboxylate synthase, gene menD (SAB0910), UniProt Q2YX30, EC 2.2.1.9
  isochorismate + 2-oxoglutarate + H(+) = 5-enolpyruvoyl-6-hydroxy-2-succinyl-cyclohex-3-ene-1-carboxylate + CO2 [RHEA:25593]
  Cofactors: Mg(2+), Mn(2+), thiamine diphosphate
  Evidence for the pathway: by sequence model
Member: 2-succinylbenzoate--CoA ligase, gene menE (SAB1651c), UniProt Q2YTP0, EC 6.2.1.26
  2-succinylbenzoate + ATP + CoA = 2-succinylbenzoyl-CoA + AMP + diphosphate [RHEA:17009]
  Evidence for the pathway: by sequence model

Sub-pathway: menaquinol from 1,4-dihydroxy-2-naphthoate
Step 2 of 2: Demethylmenaquinone methyltransferase, gene menG (SAB1333c), UniProt Q2YY85, EC 2.1.1.163
  a 2-demethylmenaquinol + S-adenosyl-L-methionine = a menaquinol + S-adenosyl-L-homocysteine + H(+) [RHEA:42640]
  Evidence for the pathway: by sequence model
